Reaction: 3,4-Dinitrophenyl-alpha-D-glucopyranoside <-> 1,5-Anhydro-D-fructose + 3,4-Dinitrophenol (SABIO-RK)
MetaNetX Reaction: MNXR133535

Gracilariopsis sp.: exo-(1->4)-alpha-D-glucan lyase (EC 4.2.2.13). Source: Detailed dissection of a new mechanism for glycoside cleavage: alpha-1,4-glucan lyase (PMID 14596624).
  3,4-Dinitrophenyl-alpha-D-glucopyranoside => 3,4-Dinitrophenol + 1,5-Anhydro-D-fructose; rate law Michaelis-Menten; pH 6, 30 °C; concentration(3,4-Dinitrophenyl-alpha-D-glucopyranoside) 0.0002 to 0.002 M, pKa 5.36, Km(3,4-Dinitrophenyl-alpha-D-glucopyranoside) 0.00059 M, kcat 1.7 s^-1, kcat/Km(3,4-Dinitrophenyl-alpha-D-glucopyranoside) 2900 M^-1 s^-1